lncRNA-mediated integration of diet, gut microbiota, and colorectal cancer progression
LncRNAs at the Crossroads of Precision Nutrition and Cancer Chemoprevention. Camelia Munteanu, et al. Cancers (Basel). 2026 Feb;18(3). PMC12897057, F5

lncRNA-mediated integration of diet, gut microbiota, and colorectal cancer progression. This schematic illustrates how dietary patterns shape gut microbial composition and downstream lncRNA-regulated pathways that influence intestinal inflammation and colorectal cancer progression. A fat- and sugar-rich diet promotes intestinal dysbiosis, characterized by enrichment of pro-inflammatory bacteria such as Fusobacterium nucleatum, leading to chronic inflammation, inflammatory bowel disease (IBD), and a tumor-promoting microenvironment. Dysbiosis-associated bacteria induce oncogenic lncRNAs, including EVADR and KRT7-AS, which facilitate tumor growth, immune evasion, and metastatic progression. In contrast, a diet rich in fruits, fiber, and fish supports gut eubiosis, characterized by short-chain fatty acid (SCFA)-producing bacteria such as Lactobacillus acidophilus. SCFAs, particularly butyrate, suppress oncogenic lncRNAs including MALAT1, UCA1, PVT1, and HOTAIR, thereby restraining malignant signaling. The intestinal epithelial lncRNA CARINH contributes to maintenance of eubiosis and mucosal homeostasis, limiting inflammation and colorectal tumorigenesis. Collectively, this axis highlights lncRNAs as molecular mediators through which diet–microbiota interactions modulate intestinal inflammation, tumor growth, and metastatic potential. Color coding distinguishes lncRNA function, with red indicating oncogenic lncRNAs and green indicating tumor-suppressive lncRNAs. While emerging evidence supports these links, the specific lncRNAs mediating probiotic and postbiotic antitumor effects remain an active area of investigation

Possible Homo sapiens genes, matched automatically to the figure's text: CARINH, KRT7-AS, MALAT1, UCA1, HOTAIR, PVT1, CCAT1, CRNDE, BCAR4
